Organism: Homo sapiens

Subunits:
Integrin alpha-V (ITGAV, UniProt P06756). The alpha-V (ITGAV) integrins are receptors for vitronectin, cytotactin, fibronectin, fibrinogen, laminin, matrix metalloproteinase-2, osteopontin, osteomodulin, prothrombin, thrombospondin and vWF. They recognize the sequence R-G-D in a wide array of ligands. In case of HIV-1 infection, the interaction with extracellular viral Tat protein seems to enhance angiogenesis in Kaposi's sarcoma lesions.
Integrin beta-1 (ITGB1, UniProt P05556)
Osteopontin (SPP1, UniProt P10451). Binds tightly to hydroxyapatite. Appears to form an integral part of the mineralized matrix. Probably important to cell-matrix interaction.

Enzyme or complex: ITGAV-ITGB1-SPP1 complex